MNXR201404: beta-D-glucosyl-(1->4)-D-galactose:phosphate alpha-D-glucosyltransferase (configuration-inverting)

Reaction: D-galactose + alpha-D-glucose 1-phosphate = beta-D-glucosyl-(1->4)-D-galactose + phosphate
Mass and charge balanced.
EC numbers: 2.4.1.388 (glucosylgalactose phosphorylase)

The same reaction in each source database:
- KEGG R12979 (beta-D-glucosyl-(1->4)-D-galactose:phosphate alpha-D-glucosyltransferase (configuration-inverting)): beta-D-Glucosyl-(1->4)-D-galactose + Orthophosphate <=> D-Glucose 1-phosphate + D-Galactose
- MetaCyc RXN-22645: beta-D-glucosyl-(1->4)-D-galactose + phosphate <=> alpha-D-glucopyranose 1-phosphate + D-galactopyranose
- Rhea 70175: beta-D-glucosyl-(1->4)-D-galactose + phosphate = D-galactose + alpha-D-glucose 1-phosphate
